Jadomycin B biosynthetic gene cluster (DoBISCUIT) (part 3 of 3)

Organism: Streptomyces venezuelae; strain ISP5230 (=NBRC 13096)

- jadZ (Jado_00300, AY026363 29343-30635, +): putative oxidoreductase(fragment). 5.1 general function

PKS Type: TypeII
Starter Unit: acetyl-CoA
Chain Length: 10
Sugar Unit: L-digitoxose
Classification: Angucycline
Activity: Antibacterial
Composition: B: C30H31NO9, Jadomycin B

References
Regulation of jadomycin B production in Streptomyces venezuelae ISP5230: involvement of a repressor gene, jadR2. Yang K, Han L, Vining LC. J Bacteriol. 177 (1995) 6111-7, PMID 7592375
Cloning and characterization of polyketide synthase genes for jadomycin B biosynthesis in Streptomyces venezuelae ISP5230. Han L, Yang K, Ramalingam E, Mosher RH, Vining LC. Microbiology. 140 ( Pt 12) (1994) 3379-89, PMID 7881555
Iterative type II polyketide synthases, cyclases and ketoreductases exhibit context-dependent behavior in the biosynthesis of linear and angular decapolyketides. Meurer G, Gerlitz M, Wendt-Pienkowski E, Vining LC, Rohr J, Hutchinson CR. Chem Biol. 4 (1997) 433-43, PMID 9224566
An acyl-coenzyme A carboxylase encoding gene associated with jadomycin biosynthesis in Streptomyces venezuelae ISP5230. Han L, Yang K, Kulowski K, Wendt-Pienkowski E, Hutchinson CR, Vining LC. Microbiology. 146 ( Pt 4) (2000) 903-10, PMID 10784049
Cloning and functional analysis of a phosphopantetheinyl transferase superfamily gene associated with jadomycin biosynthesis in Streptomyces venezuelae ISP5230. Wang L, McVey J, Vining LC. Microbiology. 147 (2001) 1535-45, PMID 11390684
Production of aromatic minimal polyketides by the daunorubicin polyketide synthase genes reveals the incompatibility of the heterologous DpsY and JadI cyclases. Wohlert SE, Wendt-Pienkowski E, Bao W, Hutchinson CR. J Nat Prod. 64 (2001) 1077-80, PMID 11520231
A repressor-response regulator gene pair controlling jadomycin B production in Streptomyces venezuelae ISP5230. Yang K, Han L, He J, Wang L, Vining LC. Gene. 279 (2001) 165-73, PMID 11733141
Biosynthesis of the dideoxysugar component of jadomycin B: genes in the jad cluster of Streptomyces venezuelae ISP5230 for L-digitoxose assembly and transfer to the angucycline aglycone. Wang L, White RL, Vining LC. Microbiology. 148 (2002) 1091-103, PMID 11932454
Control of growth, secondary metabolism and sporulation in Streptomyces venezuelae ISP5230 by jadW(1), a member of the afsA family of gamma-butyrolactone regulatory genes. Wang L, Vining LC. Microbiology. 149 (2003) 1991-2004, PMID 12904539
The dynamic structure of jadomycin B and the amino acid incorporation step of its biosynthesis. Rix U, Zheng J, Remsing Rix LL, Greenwell L, Yang K, Rohr J. J Am Chem Soc. 126 (2004) 4496-7, PMID 15070349
The oxidative ring cleavage in jadomycin biosynthesis: a multistep oxygenation cascade in a biosynthetic black box. Rix U, Wang C, Chen Y, Lipata FM, Remsing Rix LL, Greenwell LM, Vining LC, Yang K, Rohr J. Chembiochem. 6 (2005) 838-45, PMID 15776503
Functional analyses of oxygenases in jadomycin biosynthesis and identification of JadH as a bifunctional oxygenase/dehydrase. Chen YH, Wang CC, Greenwell L, Rix U, Hoffmeister D, Vining LC, Rohr J, Yang KQ. J Biol Chem. 280 (2005) 22508-14, PMID 15817470
Ring-opening dynamics of jadomycin A and B and dalomycin T. Syvitski RT, Borissow CN, Graham CL, Jakeman DL. Org Lett. 8 (2006) 697-700, PMID 16468745
Multi-oxygenase complexes of the gilvocarcin and jadomycin biosyntheses. Kharel MK, Zhu L, Liu T, Rohr J. J Am Chem Soc. 129 (2007) 3780-1, PMID 17346045
Stereochemical integrity of oxazolone ring-containing jadomycins. Borissow CN, Graham CL, Syvitski RT, Reid TR, Blay J, Jakeman DL. Chembiochem. 8 (2007) 1198-203, PMID 17570722
Engineering a regulatory region of jadomycin gene cluster to improve jadomycin B production in Streptomyces venezuelae. Zheng JT, Wang SL, Yang KQ. Appl Microbiol Biotechnol. 76 (2007) 883-8, PMID 17653711
Autoregulation of antibiotic biosynthesis by binding of the end product to an atypical response regulator. Wang L, Tian X, Wang J, Yang H, Fan K, Xu G, Yang K, Tan H. Proc Natl Acad Sci U S A. 106 (2009) 8617-22, PMID 19423672
Characterization of JadH as an FAD- and NAD(P)H-dependent bifunctional hydroxylase/dehydrase in jadomycin biosynthesis. Chen Y, Fan K, He Y, Xu X, Peng Y, Yu T, Jia C, Yang K. Chembiochem. 11 (2010) 1055-60, PMID 20422670
"Pseudo" gamma-butyrolactone receptors respond to antibiotic signals to coordinate antibiotic biosynthesis. Xu G, Wang J, Wang L, Tian X, Yang H, Fan K, Yang K, Tan H. J Biol Chem. 285 (2010) 27440-8, PMID 20562102
Angucyclines: Biosynthesis, mode-of-action, new natural products, and synthesis. Kharel MK, Pahari P, Shepherd MD, Tibrewal N, Nybo SE, Shaaban KA, Rohr J. Nat Prod Rep. 29 (2012) 264-325, PMID 22186970
Delineation of gilvocarcin, jadomycin, and landomycin pathways through combinatorial biosynthetic enzymology. Kharel MK, Rohr J. Curr Opin Chem Biol. 16 (2012) 150-61, PMID 22465094
Tailoring enzymes involved in the biosynthesis of angucyclines contain latent context-dependent catalytic activities. Patrikainen P, Kallio P, Fan K, Klika KD, Shaaban KA, Mantsala P, Rohr J, Yang K, Niemi J, Metsa-Ketela M. Chem Biol. 19 (2012) 647-55, PMID 22633416
Baeyer-Villiger C-C bond cleavage reaction in gilvocarcin and jadomycin biosynthesis. Tibrewal N, Pahari P, Wang G, Kharel MK, Morris C, Downey T, Hou Y, Bugni TS, Rohr J. J Am Chem Soc. 134 (2012) 18181-4, PMID 23102024
Identification of JadG as the B ring opening oxygenase catalyzing the oxidative C-C bond cleavage reaction in jadomycin biosynthesis. Fan K, Pan G, Peng X, Zheng J, Gao W, Wang J, Wang W, Li Y, Yang K. Chem Biol. 19 (2012) 1381-90, PMID 23177193
JadR and jadR2 act synergistically to repress jadomycin biosynthesis. Zhang Y, Zou Z, Niu G, Tan H. Sci China Life Sci. 56 (2013) 584-90, PMID 23832247
JadR*-mediated feed-forward regulation of cofactor supply in jadomycin biosynthesis. Zhang Y, Pan G, Zou Z, Fan K, Yang K, Tan H. Mol Microbiol. 90 (2013) 884-97, PMID 24112541
A gamma-butyrolactone-sensing activator/repressor, JadR3, controls a regulatory mini-network for jadomycin biosynthesis. Zou Z, Du D, Zhang Y, Zhang J, Niu G, Tan H. Mol Microbiol. 94 (2014) 490-505, PMID 25116816
Eight-membered ring-containing jadomycins: implications for non-enzymatic natural products biosynthesis. Robertson AW, Martinez-Farina CF, 